Organism: Pseudomonas aeruginosa PAO1
Source: PAMDB

## Proteins
Ribose-phosphate pyrophosphokinase (prs, PA4670); Phosphoribosylglycinamide formyltransferase 2 (purT, PA3751); Amidophosphoribosyltransferase (purF, PA3108); Dihydroorotase (pyrC, PA3527); Histidine biosynthesis bifunctional protein hisIE (hisI, PA5066); Histidine biosynthesis bifunctional protein hisB (hisB, PA5143); Orotidine 5'-phosphate decarboxylase (pyrF, PA2876); Phosphoribosylamine--glycine ligase (purD, PA4855); Carbamoyl-phosphate synthase small chain (carA, PA4758); Aspartate carbamoyltransferase catalytic chain (pyrB, PA0402); phosphoribosyl-ATP pyrophosphohydrolase (hisE, PA5067); CTP synthase (pyrG, PA3637); Bifunctional purine biosynthesis protein purH (purH, PA4854); Phosphoribosylformylglycinamidine cyclo-ligase (purM, PA0945); Histidinol dehydrogenase (hisD, PA4448); dihydroorotase (pyrQ, PA5541); Orotate phosphoribosyltransferase (pyrE, PA5331); Phosphoribosylglycinamide formyltransferase (purN, PA0944); ATP phosphoribosyltransferase (hisG, PA4449); Carbamoyl-phosphate synthase large chain (carB, PA4756); Phosphoribosylaminoimidazole-succinocarboxamide synthase (purC, PA1013); Adenylosuccinate lyase (purB, PA2629); Phosphoribosylformylglycinamidine synthase (purL, PA3763); imidazoleglycerol-phosphate synthase, cyclase subunit (hisF1, PA5140); imidazoleglycerol-phosphate synthase, cyclase subunit (hisF2, PA3151)

## Metabolites
Hydrogen ion; ATP; ADP; AMP; Water; NADH; NAD+; phosphate; diphosphate; Carbon dioxide; formate; Glycine; Hydrogen carbonate; orotate; fumarate; carbamoyl-phosphate; histidinol; L-aspartate; alpha-Ketoglutarate; (S)-dihydroorotate; L-glutamate; L-Histidine; histidinal; L-Glutamine; L-histidinol-phosphate; N-carbamoyl-L-aspartate; 5-phospho-β-D-ribosylamine; imidazole acetol-phosphate; D-erythro-imidazole-glycerol-phosphate; N1-(5-phospho-β-D-ribosyl)glycinamide; IMP; 5-phospho-α-D-ribose 1-diphosphate; UMP; 2-(formamido)-N1-(5-phospho-β-D-ribosyl)acetamidine; N2-formyl-N1-(5-phospho-β-D-ribosyl)glycinamide; UDP; orotidine 5'-phosphate; 5-amino-1-(5-phospho-D-ribosyl)imidazole-4-carboxamide; 5-amino-1-(5-phospho-β-D-ribosyl)imidazole; 5-amino-1-(5-phospho-D-ribosyl)imidazole-4-carboxylate; N5-carboxyaminoimidazole ribonucleotide; 5-formamido-1-(5-phospho-D-ribosyl)-imidazole-4-carboxamide; 1-(5-phospho-β-D-ribosyl)-AMP; 1-(5-phospho-β-D-ribosyl)-ATP; CTP; UTP; 5'-phosphoribosyl-4-(N-succinocarboxamide)-5-aminoimidazole; 1-(5-phosphoribosyl)-5-((5-phosphoribosylamino)methylideneamino)imidazole-4-carboxamide; phosphoribulosylformimino-AICAR-P

Pathway: superpathway of histidine, purine, and pyrimidine biosynthesis (PRPP-PWY)